Compound: N4-Bis(aminopropyl)spermidine
KEGG compound C21010

Properties
Formula: C13H34N5
Exact mass: 260.2814
Mol weight: 260.44

Reactions
2 S-Adenosylmethioninamine + Spermidine <=> 2 5'-Methylthioadenosine + N4-Bis(aminopropyl)spermidine (R11154, EC 2.5.1.128)
S-Adenosylmethioninamine + N4-Aminopropylspermidine <=> 5'-Methylthioadenosine + N4-Bis(aminopropyl)spermidine (R11160, EC 2.5.1.128)

Cross-references
PubChem: 254741468
PDB-CCD: B5L[PDBj]
